pyruvate (Homo sapiens): relations recorded in HumanCyc
These relations were computed from reaction records, so a cited paper may support only one of the underlying steps.

pyruvate is produced from (S)-malate(2-) [PMID 1935931, 1993674, 7757881, 7818469, 12121650, 12962632 and 9 more]; 2-aminoacrylate; L-serine zwitterion [PMID 11054547, 12393813, 15536068, 20106978, 24795622]; S-substituted L-cysteine; aceneuramate; oxaloacetate(2-) [PMID 1935931, 7757881, 14596586, 15551868, 21878618, 23284632 and 3 more].
pyruvate is used to produce (S)-methylmalonate semialdehyde; 2-(1-hydroxyethyl)thiamine diphosphate(2-); 3-hydroxypyruvate [PMID 6469715, 9783918, 10347152, 10960483]; pyruvic oxime.
pyruvate reacts with (R)-3-aminoisobutyric acid zwitterion [PMID 20018850]; L-serine zwitterion; hydroxylamine; thiamine(1+) diphosphate(3-).